L-arginine biosynthesis in Pyrobaculum arsenaticum (strain DSM 13514 / JCM 11321 / PZ6)

Class: Amino-acid biosynthesis

Member: Putative [LysW]-aminoadipate/[LysW]-glutamate kinase, gene lysZ (Pars_0967), UniProt A4WJI0, EC 2.7.2.17, 2.7.2.19
  [amino-group carrier protein]-C-terminal-N-(1,4-dicarboxybutan-1-yl)-L-glutamine + ATP = [amino-group carrier protein]-C-terminal-N-(1-carboxy-5-phosphooxy-5-oxopentan-1-yl)-L-glutamine + ADP [RHEA:41944]
  [amino-group carrier protein]-C-terminal-gamma-(L-glutamyl)-L-glutamate + ATP = [amino-group carrier protein]-C-terminal-gamma-(5-phospho-L-glutamyl)-L-glutamate + ADP [RHEA:52632]
  Location: Cytoplasm
  Function: Involved in both the arginine and lysine biosynthetic pathways. Phosphorylates the LysW-bound precursors glutamate (for arginine biosynthesis), respectively alpha-aminoadipate (for lysine biosynthesis).
  Evidence for the pathway: by sequence model

Sub-pathway: L-arginine from L-ornithine and carbamoyl phosphate
Step 3 of 3: Argininosuccinate lyase, gene argH (Pars_0971), UniProt A4WJI4, EC 4.3.2.1
  2-(N(omega)-L-arginino)succinate = fumarate + L-arginine [RHEA:24020]
  Location: Cytoplasm
  Evidence for the pathway: by sequence model
